Reaction: Periplasmic O antigen group O:9 46 27 polysaccharide with a very long chain length (100 repeat units) (MNXM1092413) + 99 undecaprenyl diphosphate (MNXM1364680) = 100 Undecaprenyl-diphosphate-galactose-(alpha 1->3)-rhamnose-(alpha 1->4)-mannose-(alpha1->3)-tyvelose (MNXM1094353)
Not balanced or not checked.

The same reaction in each source database:
- BiGG: 99 Undecaprenyl diphosphate + Periplasmic O antigen group O:9 46 27 polysaccharide with a very long chain length (100 repeat units) = 100 Undecaprenyl-diphosphate-galactose-(alpha 1->3)-rhamnose-(alpha 1->4)-mannose-(alpha1->3)-tyvelose

Names: O-antigen group O:9 46 27 polymerase yielding a very long O antigen chain length (100 repeat units)

Source identifiers: BiGG OA9_46_27PVL
MetaNetX MNXR160137
